Equation: 2 GTP = 3',3'-c-di-GMP + 2 diphosphate
Left side:
- 2 x GTP [GTP(4−)]: CHEBI:37565; formula C10H12N5O14P3, charge -4; SMILES Nc1nc2c(ncn2[C@@H]2O[C@H](COP(=O)([O-])OP(=O)([O-])OP(=O)([O-])[O-])[C@@H](O)[C@H]2O)c(=O)[nH]1
Right side:
- 3',3'-c-di-GMP [c-di-GMP(2−)]: CHEBI:58805; formula C20H22N10O14P2, charge -2; SMILES Nc1nc2c(ncn2[C@@H]2O[C@@H]3COP(=O)([O-])O[C@H]4[C@@H](O)[C@H](n5cnc6c(=O)[nH]c(N)nc65)O[C@@H]4COP(=O)([O-])O[C@H]3[C@H]2O)c(=O)[nH]1
- 2 x diphosphate [diphosphate(3−)]: CHEBI:33019; formula HO7P2, charge -3; SMILES O=P([O-])([O-])OP(=O)([O-])O
Reaction SMILES (left to right): NC1=NC2=C(N=CN2[C@@H]2O[C@H](COP(=O)([O-])OP(=O)([O-])OP(=O)([O-])[O-])[C@@H](O)[C@H]2O)C(=O)N1.NC1=NC2=C(N=CN2[C@@H]2O[C@H](COP(=O)([O-])OP(=O)([O-])OP(=O)([O-])[O-])[C@@H](O)[C@H]2O)C(=O)N1>>NC1=NC2=C(/N=C\N2[C@@H]2O[C@@H]3COP(=O)([O-])O[C@H]4[C@@H](O)[C@H](N5/C=N\C6=C5N=C(N)NC6=O)O[C@@H]4COP(=O)([O-])O[C@H]3[C@H]2O)C(=O)N1.O=P([O-])([O-])OP(=O)([O-])O.O=P([O-])([O-])OP(=O)([O-])O
Status: approved, chemically balanced.

Enzymes curated in Swiss-Prot (55 proteins, 29 organisms):
- Bacillus subtilis (strain 168): dgcW (O34311; experimental; PMID:23893111); dgcP (O34325; experimental; PMID:23893111); dgcK (P54595; experimental; PMID:23893111)
- Capnocytophaga granulosa (strain ATCC 51502 / DSM 11449 / JCM 8566 / LMG 16022 / NCTC 12948 / B0611): cdnE (A0A381HBN1; experimental; PMID:32877915)
- Caulobacter vibrioides (strain NA1000 / CB15N) (Caulobacter crescentus): pleD (B8GZM2; experimental; PMID:15075296)
- Elizabethkingia meningoseptica (Chryseobacterium meningosepticum): cdnE01 (P0DSP2; physiological direction left-to-right; experimental; PMID:30787435)
- Escherichia albertii: cdnB (P0DXA3; physiological direction left-to-right; experimental; PMID:30787435)
- Escherichia coli (strain K12): dosC (P0AA89; experimental; PMID:19764732, PMID:21067162); dgcC (P0AAP1; curator inference; PMID:19707751); dgcZ (P31129; experimental; PMID:19460094, PMID:20582742, PMID:18713317); dgcE (P38097; by similarity); dgcN (P46139; experimental; PMID:27507823); pdeI (P75800; physiological direction left-to-right; curator inference; PMID:39689163); dgcI (P75801; by similarity); dgcT (P75908; curator inference; PMID:18713317); dgcF (P76147; by similarity); cdgI (P76236; by similarity); dgcJ (P76237; by similarity); dgcP (P76245; experimental; PMID:15716451); dgcQ (P76330; by similarity); dgcM (P77302; experimental; PMID:17010156, PMID:23708798)
- Flavobacteriaceae sp. genome_bin_11: cdnE (P0DUE2; experimental; PMID:32877915)
- Lachnospiraceae bacterium (strain RUG226): cdnE (P0DUE3; experimental; PMID:32877915)
- Pseudomonas aeruginosa (strain ATCC 15692 / DSM 22644 / CIP 104116 / JCM 14847 / LMG 12228 / 1C / PRS 101 / PAO1): dgcP (Q9HT84; experimental; PMID:25809128); mucR (Q9I310; physiological direction left-to-right; experimental; PMID:16477007, PMID:23729646); tpbB (Q9I4L5; physiological direction left-to-right; experimental; PMID:20300602, PMID:24278422)
- Pseudomonas aeruginosa (strain UCBPP-PA14): tpbB (A0A0H2Z7X0; physiological direction left-to-right; experimental; PMID:20946878); dgcP (A0A0H2ZJS2; by similarity)
- Roseivirga ehrenbergii (strain DSM 102268 / JCM 13514 / KCTC 12282 / NCIMB 14502 / KMM 6017): cdnG (A0A150XSC5; experimental; PMID:32877915)
- Shewanella oneidensis (strain ATCC 700550 / JCM 31522 / CIP 106686 / LMG 19005 / NCIMB 14063 / MR-1): dgcS (Q8EGF8; physiological direction left-to-right; experimental; PMID:33637573)
- Treponema denticola (strain ATCC 35405 / DSM 14222 / CIP 103919 / JCM 8153 / KCTC 15104): dgcA (Q73RG3; experimental; PMID:33452878)
- Vibrio cholerae serotype O1 (strain ATCC 39315 / El Tor Inaba N16961): vdcA (Q9KKZ4; experimental; PMID:18227161)
- Vibrio cholerae serotype O1 (strain ATCC 39541 / Classical Ogawa 395 / O395): VC0395_0300 (A0A0H3AFM6; experimental; PMID:28647124, PMID:31862141)
- Bordetella bronchiseptica (strain ATCC BAA-588 / NCTC 13252 / RB50) (Alcaligenes bronchisepticus): bdcB (A0A0H3LSV1; physiological direction left-to-right; curator inference; PMID:37130958); bdcA (A0A0H3LVU7; physiological direction left-to-right; curator inference; PMID:31209073)
- Caulobacter vibrioides (strain ATCC 19089 / CIP 103742 / CB 15) (Caulobacter crescentus): pleD (Q9A5I5)
- Escherichia coli (strain UTI89 / UPEC): dgcQ (Q1RAI4; by similarity)
- Escherichia coli O157:H7: dosC (P0AA90); dgcI (Q8X6V3; by similarity); dgcM (Q8X8Q3; by similarity); dgcF (Q8XAZ4; by similarity); dgcQ (Q8XB92; by similarity)
- Escherichia coli O6:H1 (strain CFT073 / ATCC 700928 / UPEC): dgcC (P0AAP2; by similarity); dgcQ (Q8FGJ7; by similarity)
- Salmonella choleraesuis (strain SC-B67): dgcQ (Q57N14; by similarity)
- Salmonella paratyphi A (strain ATCC 9150 / SARB42): dgcQ (Q5PLI4; by similarity)
- Salmonella typhi: dgcQ (Q8Z5R0; by similarity)
- Salmonella typhimurium (strain LT2 / SGSC1412 / ATCC 700720): dgcQ (Q8ZNT5; by similarity)
- Shigella boydii serotype 4 (strain Sb227): dosC (Q320T0)
- Shigella dysenteriae serotype 1 (strain Sd197): dgcQ (Q32HJ0; by similarity)
- Shigella flexneri: dgcQ (Q83KM9; by similarity); dosC (Q83KV7)
- Shigella flexneri serotype 5b (strain 8401): dosC (Q0T466)
- Shigella sonnei (strain Ss046): dgcQ (Q3Z0N3; by similarity); dosC (Q3Z1N3)

Literature: PMID:15716451, PMID:17640875, PMID:31862141, PMID:15075296, PMID:16418169, PMID:21067162

Enzyme classification: EC 2.7.7.65, diguanylate cyclase
Gene Ontology function: GO:0052621 diguanylate cyclase activity
Cross-references: EcoCyc GTP-CYCLOHYDRO-II-RXN; MetaCyc GTP-CYCLOHYDRO-II-RXN; KEGG R08057
Rhea entry RHEA:24898.
